A lipid-related gene of Rattus norvegicus (LIPID MAPS Proteome Database).

GO function: sialyltransferase activity (IEA)
GO process: protein glycosylation (IEA)
GO component: integral component of Golgi membrane (IEA)
Domains: Glycosyl transferase, family 29; Sialyltransferase

This is St8sia6, ST8 alpha-N-acetyl-neuraminide alpha-2,8-sialyltransferase 6 (Rattus norvegicus).